MNXR195336: reaction in the MetaNetX namespace

Reaction: DHTGFLTE-pY-VATR (MNXM1137622) + phosphate (MNXM9) = DHTGFL-pT-E-pY-VATR (MNXM1137623) + H2O (WATER)
Not balanced or not checked.
Compounds:
- DHTGFLTE-pY-VATR (MNXM1137622; sabiorkM:32551)
- phosphate (MNXM9; chebi:43474), HO4P, charge -2, SMILES [H]OP(=O)([O-])[O-]
- DHTGFL-pT-E-pY-VATR (MNXM1137623; sabiorkM:32552)
- H2O (WATER; mnx:WATER), H2O, charge 0, SMILES [H]O[H]
EC numbers: 4.2.3

The same reaction in each source database:
- SABIO-RK 15984: H2O + DHTGFL-pT-E-pY-VATR = Phosphate + DHTGFLTE-pY-VATR
